MNXR202435: reaction in the MetaNetX namespace

Reaction: L-aspartate (MNXM1364497) [side 1] + L-cystine (MNXM927) [side 2] = L-aspartate (MNXM1364497) [side 2] + L-cystine (MNXM927) [side 1]
Mass and charge balanced. Transport between compartments.
Compounds:
- L-aspartate (MNXM1364497; chebi:29991), C4H6NO4, charge -1, SMILES [NH3+][C@@H](CC(=O)[O-])C(=O)[O-]
- L-cystine (MNXM927; chebi:35491), C6H12N2O4S2, charge 0, SMILES [NH3+][C@@H](CSSC[C@H]([NH3+])C(=O)[O-])C(=O)[O-]

The same reaction in each source database:
- Rhea 76299: L-cystine(out) + L-aspartate(in) = L-cystine(in) + L-aspartate(out)
